Reaction: (3R)-citramalate + CO2 = (R)-4-hydroxy-4-methyl-2-oxoglutarate + H2O
Not balanced or not checked.
Compounds:
- (3R)-citramalate (MNXM1107724; chebi:30934), C5H6O5, charge -2, SMILES C[C@@](O)(CC(=O)[O-])C(=O)[O-]
- CO2 (MNXM13; chebi:16526), CO2, charge 0, SMILES O=C=O
- (R)-4-hydroxy-4-methyl-2-oxoglutarate (MNXM2196; metacycM:CPD-11855), C6H6O6, charge -2, SMILES C[C@@](O)(CC(=O)C(=O)[O-])C(=O)[O-]
- H2O (WATER; mnx:WATER), H2O, charge 0, SMILES [H]O[H]

The same reaction in each source database:
- KEGG: (R)-2-Methylmalate + CO2 <=> Parapyruvate + H2O
- ModelSEED: CO2 + 2 H+ + D-Citramalate = H2O + Parapyruvate

Names: R03995

Source identifiers: KEGG R03995, ModelSEED rxn02806
MetaNetX MNXR108575
